PDC5, indolepyruvate decarboxylase 5 (Saccharomyces cerevisiae S288c)
============================================================

Lipid-related gene in the LIPID MAPS Proteome Database (LMP006916). Gene ID 850825. UniProt P16467.

Synonyms: -
EC Number: 4.1.1.-
Catalytic Activity: 3-(indol-3-yl)pyruvate = 2-(indol-3- yl)acetaldehyde + CO(2).
Catalytic Activity: A 2-oxo acid + an aldehyde = A 2-hydroxy ketone + CO(2).
Catalytic Activity: A 2-oxo acid = an aldehyde + CO(2).
Catalytic Activity: An aldehyde + an aldehyde = A 2-hydroxy ketone.
Catalytic Activity: Phenylpyruvate = phenylacetaldehyde + CO(2).
Catalytic Activity: Pyruvate = Acetaldehyde + CO(2).
Cofactor: Name=Mg(2+); Xref=ChEBI:CHEBI:18420; Evidence={ECO:0000250}; Note=Binds 1 Mg(2+) per subunit. {ECO:0000250};
Cofactor: Name=Mg(2+); Xref=ChEBI:CHEBI:18420; Evidence= ; Note=Binds 1 Mg(2+) per subunit. ;
Cofactor: Name=thiamine diphosphate; Xref=ChEBI:CHEBI:58937; Evidence={ECO:0000250}; Note=Binds 1 thiamine pyrophosphate per subunit. {ECO:0000250};
Cofactor: Name=thiamine diphosphate; Xref=ChEBI:CHEBI:58937; Evidence= ; Note=Binds 1 thiamine pyrophosphate per subunit. ;
Enzyme Regulation: Allosterically activated by substrate.
Function: Second most abundant of three pyruvate decarboxylases (PDC1, PDC5, PDC6) implicated in the nonoxidative conversion of pyruvate to acetaldehyde and carbon dioxide during alcoholic fermentation. Most of the produced acetaldehyde is subsequently reduced to ethanol, but some is required for cytosolic acetyl-CoA production for biosynthetic pathways. The enzyme is also one of five 2-oxo acid decarboxylases (PDC1, PDC5, PDC6, ARO10, and THI3) able to decarboxylate more complex 2-oxo acids (alpha-keto-acids) than pyruvate, which seem mainly involved in amino acid catabolism. Here the enzyme catalyzes the decarboxylation of amino acids, which, in a first step, have been transaminated to the corresponding 2-oxo acids. In a third step, the resulting aldehydes are reduced to alcohols, collectively referred to as fusel oils or alcohols. Its preferred substrates are the transaminated amino acids valine, isoleucine, phenylalanine, and tryptophan, whereas leucine is no substrate. In a side-reaction the carbanionic intermediate (or active aldehyde) generated by decarboxylation or by activation of an aldehyde can react with an aldehyde via condensation (or carboligation) yielding a 2-hydroxy ketone, collectively called acyloins. {ECO:0000269 PubMed:10231381, ECO:0000269 PubMed:10234824, ECO:0000269 PubMed:10338141, ECO:0000269 PubMed:10753893, ECO:0000269 PubMed:11141278, ECO:0000269 PubMed:12499363, ECO:0000269 PubMed:12902239, ECO:0000269 PubMed:9341119, ECO:0000269 PubMed:9748245}.
Induction: Protein expression is strongly induced by high concentrations of fermentable carbon sources, under anaerobic growth conditions, and by thiamine limitation, but is repressed by the presence of PDC1 (independent of its catalytic activity) and thiamine.
Pathway: Amino-acid degradation; Ehrlich pathway.
Pathway: Fermentation; ethanol fermentation.
Similarity: Belongs to the TPP enzyme family
Similarity: Belongs to the TPP enzyme family. {ECO:0000305}.
Subcellular Location: Cytoplasm {ECO:0000269 PubMed:14562095}. Nucleus {ECO:0000269 PubMed:14562095}.
Subcellular Location: Cytoplasm . Nucleus .
Subunit: Homotetramer.
KEGG pathways: Biosynthesis of secondary metabolites; Glycolysis / Gluconeogenesis; Metabolic pathways
BioCyc pathways: acetaldehyde biosynthesis; acetoin biosynthesis III; butanol and isobutanol biosynthesis (engineered); isoleucine degradation; isoleucine degradation II; phenylalanine degradation; phenylalanine degradation II (anaerobic); phenylalanine degradation III; pyruvate fermentation to acetate VIII; pyruvate fermentation to ethanol II; pyruvate fermentation to isobutanol (engineered); superpathway of acetoin and butanediol biosynthesis; tryptophan degradation VIII (to tryptophol); valine degradation; valine degradation II
GO function: branched-chain-2-oxoacid decarboxylase activity (IMP); magnesium ion binding (IEA); pyruvate decarboxylase activity (IDA); thiamine pyrophosphate binding (IEA)
GO process: aromatic amino acid family catabolic process to alcohol via Ehrlich pathway (IGI); branched-chain amino acid catabolic process (IEA); glucose catabolic process to ethanol (IDA); L-phenylalanine catabolic process (IGI); pyruvate metabolic process (IDA); tryptophan catabolic process (IGI)
GO component: cytoplasm (IEA); nucleus (IDA)
Domains: DHS-like NAD/FAD-binding domain; TPP-binding enzyme, conserved site; Thiamin diphosphate-binding fold; Thiamine pyrophosphate (TPP)-dependent enzyme; Thiamine pyrophosphate enzyme, C-terminal TPP-binding; Thiamine pyrophosphate enzyme, N-terminal TPP-binding domain; Thiamine pyrophosphate enzyme, central domain